Organism: Homo sapiens

Regulation collected from pathway and interaction resources:
1. TNK2 (Activated CDC42 kinase 1) acts on [this gene product] [HPRD, PhosphoPoint, SPIKE; PMID 16169070]
2. AR (Androgen receptor) regulates transcription of [this gene product] [HTRIdb; PMID 20610535]
3. Binding partners, no direction known: COQ6 [HPRD, SPIKE; PMID 16169070]; NDN [HPRD, SPIKE; PMID 16169070]; TMEM259 [HPRD, SPIKE; PMID 16169070, 17145710]

Intercellular roles and location: intracellular, transmembrane

Target: ARSL
Identifier: P51690
Protein name: Arylsulfatase L